Reduction of collagen crosslinking
Key event 1464, AOP-Wiki

Level of organisation: Tissue
Upstream events: Inhibition of lysyl oxidase
Downstream events: Weak collagen matrix

Part of:
- Inhibition of lysyl oxidase leading to enhanced chronic fish toxicity (AOP 242, as key event)